Organism: Homo sapiens
Source: DIANA-TarBase

Experimentally supported targets (90):
- ACLY (ATP citrate lyase)
- AFF3 (ALF transcription elongation factor 3)
- APBB2 (amyloid beta precursor protein binding family B member 2)
- APP (amyloid beta precursor protein)
- ARNT2 (aryl hydrocarbon receptor nuclear translocator 2)
- ASCC3 (activating signal cointegrator 1 complex subunit 3)
- ATF1 (activating transcription factor 1)
- ATXN10 (ataxin 10)
- ATXN7L3B (ataxin 7 like 3B)
- AXL (AXL receptor tyrosine kinase)
- BPNT1 (3'(2'), 5'-bisphosphate nucleotidase 1)
- CANX (calnexin)
- CCT4 (chaperonin containing TCP1 subunit 4)
- CD276 (CD276 molecule)
- CD59 (CD59 molecule (CD59 blood group))
- CDCP1 (CUB domain containing protein 1)
- CEMIP (cell migration inducing hyaluronidase 1)
- CLTA (clathrin light chain A)
- CUL4B (cullin 4B)
- DDX5 (DEAD-box helicase 5)
- DNAJC10 (DnaJ heat shock protein family (Hsp40) member C10)
- EP300 (EP300 lysine acetyltransferase)
- FTO (FTO alpha-ketoglutarate dependent dioxygenase)
- GAS1 (growth arrest specific 1)
- GTF2A1 (general transcription factor IIA subunit 1)
- GTPBP2 (GTP binding protein 2)
- H3C2 (H3 clustered histone 2)
- H3C3 (H3 clustered histone 3)
- HERC2 (HECT and RLD domain containing E3 ubiquitin protein ligase 2)
- HIPK1 (homeodomain interacting protein kinase 1)
- HIPK3 (homeodomain interacting protein kinase 3)
- HOXA9 (homeobox A9)
- HTT (huntingtin)
- IFRD2 (interferon related developmental regulator 2)
- IL24 (interleukin 24)
- KIF1B (kinesin family member 1B)
- LOXL2 (lysyl oxidase like 2)
- LRRC41 (leucine rich repeat containing 41)
- MAP2K2 (mitogen-activated protein kinase kinase 2)
- MARS1 (methionyl-tRNA synthetase 1)
- MED28 (mediator complex subunit 28)
- MME (membrane metalloendopeptidase)
- NBR1 (NBR1 autophagy cargo receptor)
- NDUFS1 (NADH:ubiquinone oxidoreductase core subunit S1)
- NIF3L1 (NGG1 interacting factor 3 like 1)
- NMT1 (N-myristoyltransferase 1)
- NOTCH2 (notch receptor 2)
- NRDC (nardilysin convertase)
- NUP188 (nucleoporin 188)
- NUP205 (nucleoporin 205)
- OGT (O-linked N-acetylglucosamine (GlcNAc) transferase)
- PHLDA1 (pleckstrin homology like domain family A member 1)
- PLBD2 (phospholipase B domain containing 2)
- POLR1B (RNA polymerase I subunit B)
- PRRC2B (proline rich coiled-coil 2B)
- RAPH1 (Ras association (RalGDS/AF-6) and pleckstrin homology domains 1)
- RBIS (ribosomal biogenesis factor)
- RIC8A (RIC8 guanine nucleotide exchange factor A)
- RTN4 (reticulon 4)
- SASH1 (SAM and SH3 domain containing 1)
- SEC24D (SEC24 homolog D, COPII component)
- SF3B3 (splicing factor 3b subunit 3)
- SFT2D2 (SFT2 domain containing 2)
- SH3PXD2A (SH3 and PX domains 2A)
- SLC31A1 (solute carrier family 31 member 1)
- SLC43A3 (solute carrier family 43 member 3)
- SLC7A1 (solute carrier family 7 member 1)
- SOD2 (superoxide dismutase 2)
- SSBP2 (single stranded DNA binding protein 2)
- STAT2 (signal transducer and activator of transcription 2)
- SUB1 (SUB1 regulator of transcription)
- SYNE2 (spectrin repeat containing nuclear envelope protein 2)
- TAPBP (TAP binding protein)
- TBP (TATA-box binding protein)
- THAP12 (THAP domain containing 12)
- THBS2 (thrombospondin 2)
- THUMPD1 (THUMP domain 1 NAT10 acetyltransferase adaptor)
- TLN1 (talin 1)
- TM2D2 (TM2 domain containing 2)
- TMBIM6 (transmembrane BAX inhibitor motif containing 6)
- TMEM123 (transmembrane protein 123)
- TNRC6B (trinucleotide repeat containing adaptor 6B)
- TRIM25 (tripartite motif containing 25)
- TUBB6 (tubulin beta 6 class V)
- UBAP2L (ubiquitin associated protein 2 like)
- USP9X (ubiquitin specific peptidase 9 X-linked)
- VGLL3 (vestigial like family member 3)
- WDR74 (WD repeat domain 74)
- WDR82 (WD repeat domain 82)
- ZFAND5 (zinc finger AN1-type containing 5)

microRNA: hsa-miR-509-5p
